L-lysyl(9)-[histone H3] (cpd42901) in ModelSEED biochemistry

Formed in:
- 2 O2 + 2 2-Oxoglutarate + N(6),N(6)-dimethyl-L-lysyl(9)-[histone H3] <=> 2 CO2 + 2 Succinate + 2 Formaldehyde + L-lysyl(9)-[histone H3] (rxn54816)
- O2 + 2-Oxoglutarate + N(6)-methyl-L-lysyl(9)-[histone H3] <=> CO2 + Succinate + Formaldehyde + L-lysyl(9)-[histone H3] (rxn54818)
Consumed in:
- 3 S-Adenosyl-L-methionine + L-lysyl(9)-[histone H3] <=> 3 S-Adenosyl-homocysteine + 3 H+ + N(6),N(6),N(6)-trimethyl-L-lysyl(9)-[histone H3] (rxn54838)
- S-Adenosyl-L-methionine + L-lysyl(9)-[histone H3] <=> S-Adenosyl-homocysteine + H+ + N(6)-methyl-L-lysyl(9)-[histone H3] (rxn54839)
- 2 S-Adenosyl-L-methionine + L-lysyl(9)-[histone H3] <=> 2 S-Adenosyl-homocysteine + 2 H+ + N(6),N(6)-dimethyl-L-lysyl(9)-[histone H3] (rxn55686)